# protein xylosyltransferase
KEGG ortholog K00771
Symbol: XYLT
EC: 2.4.2.26

## Reactions catalysed
  UDP-D-xylose + [Protein]-L-serine <=> UDP + G00154 (R05925)

## Pathways
  Glycosaminoglycan biosynthesis - chondroitin sulfate / dermatan sulfate (map00532)
  Glycosaminoglycan biosynthesis - heparan sulfate / heparin (map00534)
  Metabolic pathways (map01100)

## Modules
  Glycosaminoglycan biosynthesis, linkage tetrasaccharide (M00057)

## Diseases
  Desbuquois syndrome (H00494)
  Pseudoxanthoma elasticum (H00560)
  Spondyloocular syndrome (H01496)

## Functional classification
  KEGG Orthology (KO) > Brite Hierarchies > Protein families: metabolism > Glycosyltransferases
  Enzymes > 2. Transferases > 2.4  Glycosyltransferases > 2.4.2  Pentosyltransferases > 2.4.2.26  protein xylosyltransferase
  Glycosyltransferases > O-Glycan biosynthesis > Glycosaminoglycan
  Glycosyltransferase reactions [br08203.html] > Xylosyltransferase reactions

## Genes in model organisms
  Homo sapiens (human): XYLT1, XYLT2
  Mus musculus (house mouse): Xylt2, Xylt1
  Drosophila melanogaster (fruit fly): oxt
  Caenorhabditis elegans (nematode): sqv-6
  Rattus norvegicus (rat): Xylt1, Xylt2
  Danio rerio (zebrafish): xylt1, xylt2

## Cross-references
  GO: 0030158
  CAZy: GT14

## References
  Gotting C et al. Molecular cloning and expression of human UDP-d-Xylose:proteoglycan core protein beta-d-xylosyltransferase and its first isoform XT-II. J Mol Biol 304:517-28 (2000) doi:10.1006/jmbi.2000.4261
